ZXDC (ZXD family zinc finger C)
Signalling relations curated in SPIKE. Organism: Homo sapiens.

Interacts with: ZXDC (IP) [PMID 17493635]; ZXDC (IP) [PMID 17493635]; CIITA (Y2H) [PMID 16600381]